Curated chemical-gene interactions, Comparative Toxicogenomics Database
Organism: Caenorhabditis elegans

The compound results in increased activity of promoter:
- cep-1, ctl-2, cyp-29A2, cyp-34A9, cyp-35A2, daf-16, elt-2, gpx-5, gpx-6, gst-1, gst-4, hsf-1, hsp-16.1, hsp-16.2, hsp-3, hsp-6, hsp-60, hsp-70, mtl-1, mtl-2, skn-1, sod-1, sod-4 (PMID 22037694)

The compound results in increased expression of mRNA:
- bcmo-1 (PMID 19556237)

The compound binds to protein:
- mtl-1 (PMID 19860833)

Interactions in context:
- CDF-1 protein results in decreased susceptibility to the compound (PMID 14685271)
- HALY-1 protein mutant form results in decreased susceptibility to the compound (PMID 21455490)
- SUR-7 protein results in decreased susceptibility to the compound (PMID 14685271)

Compound: Zinc (MeSH D015032)
